Organism: Homo sapiens

Receptors in cell-cell communication lists:
1. EFNA5 (Ephrin-A5): listed by Baccin 2019 (via LIANA), ConnectomeDB2025, HPMR (via LIANA); most lists have ligand and receptor the other way round; PMID 22568954, 25993310
2. ADAM10 (Disintegrin and metalloproteinase domain-containing protein 10): listed by Baccin 2019 (via LIANA), Cellinker (via LIANA); most lists have ligand and receptor the other way round
3. EFNA2 (Ephrin-A2): listed by Baccin 2019 (via LIANA), ConnectomeDB2025; most lists have ligand and receptor the other way round; inferred from the human pair; PMID 10958785, 22568954
4. EFNA3 (Ephrin-A3): listed by Baccin 2019 (via LIANA), ConnectomeDB2025; most lists have ligand and receptor the other way round; inferred from the human pair; PMID 22568954
5. EFNA4 (Ephrin-A4): listed by Baccin 2019 (via LIANA), ConnectomeDB2025; most lists have ligand and receptor the other way round; inferred from the human pair; PMID 22568954
6. CD274 (Programmed cell death 1 ligand 1): listed by Cellinker (via LIANA)
7. EFNA1 (Ephrin-A1): listed by ConnectomeDB2025; most lists have ligand and receptor the other way round; inferred from the human pair; PMID 22568954
8. EFNB2 (Ephrin-B2): listed by Baccin 2019 (via LIANA); most lists have ligand and receptor the other way round
9. FGFR1 (Fibroblast growth factor receptor 1): listed by Cellinker (via LIANA)
10. FGFR3 (Fibroblast growth factor receptor 3): listed by Cellinker (via LIANA)
11. LILRA3 (Leukocyte immunoglobulin-like receptor subfamily A member 3): listed by Cellinker (via LIANA)

Ligand: EPHA3
Protein name: Ephrin type-A receptor 3